dan-shen root extract (part 2 of 2)
Rattus norvegicus, Comparative Toxicogenomics Database, MeSH C028972

- [dan-shen root extract co-treated with Andrographis paniculata extract] inhibits the reaction [[Oxygen deficiency co-treated with Blood Glucose deficiency co-treated with Particulate Matter] results in decreased expression of ISG15 mRNA] (PMID 33729688)
- [dan-shen root extract co-treated with Andrographis paniculata extract] inhibits the reaction [[Oxygen deficiency co-treated with Blood Glucose deficiency co-treated with Particulate Matter] results in decreased expression of KIF11 mRNA] (PMID 33729688)
- [dan-shen root extract co-treated with Andrographis paniculata extract] results in increased expression of KIF18B mRNA (PMID 33729688)
- [dan-shen root extract co-treated with Andrographis paniculata extract] inhibits the reaction [[Oxygen deficiency co-treated with Blood Glucose deficiency co-treated with Particulate Matter] results in decreased expression of KIF20A mRNA] (PMID 33729688)
- [dan-shen root extract co-treated with Andrographis paniculata extract] inhibits the reaction [[Oxygen deficiency co-treated with Blood Glucose deficiency co-treated with Particulate Matter] results in decreased expression of KIF23 mRNA] (PMID 33729688)
- [dan-shen root extract co-treated with Andrographis paniculata extract] results in increased expression of KIF2C mRNA (PMID 33729688)
- [dan-shen root extract co-treated with Andrographis paniculata extract] inhibits the reaction [[Oxygen deficiency co-treated with Blood Glucose deficiency co-treated with Particulate Matter] results in decreased expression of KIF4A mRNA] (PMID 33729688)
- [dan-shen root extract co-treated with Andrographis paniculata extract] results in increased expression of KIFC1 mRNA (PMID 33729688)
- [dan-shen root extract co-treated with Andrographis paniculata extract] inhibits the reaction [[Oxygen deficiency co-treated with Blood Glucose deficiency co-treated with Particulate Matter] results in decreased expression of KLRK1 mRNA] (PMID 33729688)
- [dan-shen root extract co-treated with Andrographis paniculata extract] results in increased expression of KNL1 mRNA (PMID 33729688)
- [dan-shen root extract co-treated with Andrographis paniculata extract] inhibits the reaction [[Oxygen deficiency co-treated with Blood Glucose deficiency co-treated with Particulate Matter] results in decreased expression of KNSTRN mRNA] (PMID 33729688)
- [dan-shen root extract co-treated with Andrographis paniculata extract] results in increased expression of KNTC1 mRNA (PMID 33729688)
- [dan-shen root extract co-treated with Andrographis paniculata extract] inhibits the reaction [[Oxygen deficiency co-treated with Blood Glucose deficiency co-treated with Particulate Matter] results in decreased expression of LGALS3BP mRNA] (PMID 33729688)
- [dan-shen root extract co-treated with Andrographis paniculata extract] inhibits the reaction [[Oxygen deficiency co-treated with Blood Glucose deficiency co-treated with Particulate Matter] results in decreased expression of LGALS9 mRNA] (PMID 33729688)
- [dan-shen root extract co-treated with Andrographis paniculata extract] results in increased expression of LIG1 mRNA (PMID 33729688)
- [dan-shen root extract co-treated with Andrographis paniculata extract] results in increased expression of LILRB3 mRNA (PMID 33729688)
- [dan-shen root extract co-treated with Andrographis paniculata extract] results in increased expression of LIMS1 mRNA (PMID 33729688)
- [dan-shen root extract co-treated with Andrographis paniculata extract] inhibits the reaction [[Oxygen deficiency co-treated with Blood Glucose deficiency co-treated with Particulate Matter] results in decreased expression of LONRF2 mRNA] (PMID 33729688)
- [dan-shen root extract co-treated with Andrographis paniculata extract] inhibits the reaction [[Oxygen deficiency co-treated with Blood Glucose deficiency co-treated with Particulate Matter] results in decreased expression of LY6C mRNA] (PMID 33729688)
- [dan-shen root extract co-treated with Andrographis paniculata extract] inhibits the reaction [[Oxygen deficiency co-treated with Blood Glucose deficiency co-treated with Particulate Matter] results in decreased expression of LY6E mRNA] (PMID 33729688)
- [dan-shen root extract co-treated with Andrographis paniculata extract] results in increased expression of MCM10 mRNA (PMID 33729688)
- [dan-shen root extract co-treated with Andrographis paniculata extract] results in increased expression of MCM3 mRNA (PMID 33729688)
- [dan-shen root extract co-treated with Andrographis paniculata extract] results in increased expression of MCM5 mRNA (PMID 33729688)
- [dan-shen root extract co-treated with Andrographis paniculata extract] results in increased expression of MELK mRNA (PMID 33729688)
- [dan-shen root extract co-treated with Andrographis paniculata extract] inhibits the reaction [[Oxygen deficiency co-treated with Blood Glucose deficiency co-treated with Particulate Matter] results in decreased expression of MKI67 mRNA] (PMID 33729688)
- [dan-shen root extract co-treated with Andrographis paniculata extract] results in increased expression of MMS22L mRNA (PMID 33729688)
- [dan-shen root extract co-treated with Andrographis paniculata extract] results in increased expression of MOB3B mRNA (PMID 33729688)
- [dan-shen root extract co-treated with Andrographis paniculata extract] inhibits the reaction [[Oxygen deficiency co-treated with Blood Glucose deficiency co-treated with Particulate Matter] results in decreased expression of MS4A6E mRNA] (PMID 33729688)
- [dan-shen root extract co-treated with Andrographis paniculata extract] inhibits the reaction [[Oxygen deficiency co-treated with Blood Glucose deficiency co-treated with Particulate Matter] results in decreased expression of MS4A7 mRNA] (PMID 33729688)
- [dan-shen root extract co-treated with Andrographis paniculata extract] inhibits the reaction [[Oxygen deficiency co-treated with Blood Glucose deficiency co-treated with Particulate Matter] results in decreased expression of MX1 mRNA] (PMID 33729688)
- [dan-shen root extract co-treated with Andrographis paniculata extract] inhibits the reaction [[Oxygen deficiency co-treated with Blood Glucose deficiency co-treated with Particulate Matter] results in decreased expression of MX2 mRNA] (PMID 33729688)
- [dan-shen root extract co-treated with Andrographis paniculata extract] inhibits the reaction [[Oxygen deficiency co-treated with Blood Glucose deficiency co-treated with Particulate Matter] results in decreased expression of MXD4 mRNA] (PMID 33729688)
- [dan-shen root extract co-treated with Andrographis paniculata extract] results in increased expression of MYBL2 mRNA (PMID 33729688)
- [dan-shen root extract co-treated with Andrographis paniculata extract] results in increased expression of MYRF mRNA (PMID 33729688)
- [dan-shen root extract co-treated with Andrographis paniculata extract] inhibits the reaction [[Oxygen deficiency co-treated with Blood Glucose deficiency co-treated with Particulate Matter] results in decreased expression of NCAPH mRNA] (PMID 33729688)
- [dan-shen root extract co-treated with Andrographis paniculata extract] inhibits the reaction [[Oxygen deficiency co-treated with Blood Glucose deficiency co-treated with Particulate Matter] results in decreased expression of NDC80 mRNA] (PMID 33729688)
- [dan-shen root extract co-treated with Andrographis paniculata extract] results in increased expression of NEK2 mRNA (PMID 33729688)
- [dan-shen root extract co-treated with Andrographis paniculata extract] inhibits the reaction [[Oxygen deficiency co-treated with Blood Glucose deficiency co-treated with Particulate Matter] results in increased expression of NLRP3 mRNA] (PMID 33729688)
- [dan-shen root extract co-treated with Andrographis paniculata extract] inhibits the reaction [[Oxygen deficiency co-treated with Blood Glucose deficiency co-treated with Particulate Matter] results in increased expression of NLRP3 protein] (PMID 33729688)
- [dan-shen root extract co-treated with Andrographis paniculata extract] results in increased expression of NRCAM mRNA (PMID 33729688)
- [dan-shen root extract co-treated with Andrographis paniculata extract] inhibits the reaction [[Oxygen deficiency co-treated with Blood Glucose deficiency co-treated with Particulate Matter] results in decreased expression of NSD3 mRNA] (PMID 33729688)
- [dan-shen root extract co-treated with Andrographis paniculata extract] results in increased expression of NUF2 mRNA (PMID 33729688)
- [dan-shen root extract co-treated with Andrographis paniculata extract] results in increased expression of NXPH1 mRNA (PMID 33729688)
- [dan-shen root extract co-treated with Andrographis paniculata extract] inhibits the reaction [[Oxygen deficiency co-treated with Blood Glucose deficiency co-treated with Particulate Matter] results in decreased expression of OAS1A mRNA] (PMID 33729688)
- [dan-shen root extract co-treated with Andrographis paniculata extract] inhibits the reaction [[Oxygen deficiency co-treated with Blood Glucose deficiency co-treated with Particulate Matter] results in decreased expression of OAS1G mRNA] (PMID 33729688)
- [dan-shen root extract co-treated with Andrographis paniculata extract] inhibits the reaction [[Oxygen deficiency co-treated with Blood Glucose deficiency co-treated with Particulate Matter] results in decreased expression of OAS1I mRNA] (PMID 33729688)
- [dan-shen root extract co-treated with Andrographis paniculata extract] inhibits the reaction [[Oxygen deficiency co-treated with Blood Glucose deficiency co-treated with Particulate Matter] results in decreased expression of OAS2 mRNA] (PMID 33729688)
- [dan-shen root extract co-treated with Andrographis paniculata extract] inhibits the reaction [[Oxygen deficiency co-treated with Blood Glucose deficiency co-treated with Particulate Matter] results in decreased expression of OASL mRNA] (PMID 33729688)
- [dan-shen root extract co-treated with Andrographis paniculata extract] inhibits the reaction [[Oxygen deficiency co-treated with Blood Glucose deficiency co-treated with Particulate Matter] results in decreased expression of OASL2 mRNA] (PMID 33729688)
- [dan-shen root extract co-treated with Andrographis paniculata extract] results in increased expression of OLFML3 mRNA (PMID 33729688)
- [dan-shen root extract co-treated with Andrographis paniculata extract] results in increased expression of P2RY6 mRNA (PMID 33729688)
- [dan-shen root extract co-treated with Andrographis paniculata extract] inhibits the reaction [[Oxygen deficiency co-treated with Blood Glucose deficiency co-treated with Particulate Matter] results in decreased expression of PARP14 mRNA] (PMID 33729688)
- [dan-shen root extract co-treated with Andrographis paniculata extract] inhibits the reaction [[Oxygen deficiency co-treated with Blood Glucose deficiency co-treated with Particulate Matter] results in decreased expression of PARPBP mRNA] (PMID 33729688)
- [dan-shen root extract co-treated with Andrographis paniculata extract] inhibits the reaction [[Oxygen deficiency co-treated with Blood Glucose deficiency co-treated with Particulate Matter] results in decreased expression of PBK mRNA] (PMID 33729688)
- [dan-shen root extract co-treated with Andrographis paniculata extract] inhibits the reaction [[Oxygen deficiency co-treated with Blood Glucose deficiency co-treated with Particulate Matter] results in decreased expression of PCLAF mRNA] (PMID 33729688)
- [dan-shen root extract co-treated with Andrographis paniculata extract] inhibits the reaction [[Oxygen deficiency co-treated with Blood Glucose deficiency co-treated with Particulate Matter] results in decreased expression of PER3 mRNA] (PMID 33729688)
- [dan-shen root extract co-treated with Andrographis paniculata extract] results in increased expression of PHIP mRNA (PMID 33729688)
- [dan-shen root extract co-treated with Andrographis paniculata extract] inhibits the reaction [[Oxygen deficiency co-treated with Blood Glucose deficiency co-treated with Particulate Matter] results in decreased expression of PIMREG mRNA] (PMID 33729688)
- [dan-shen root extract co-treated with Andrographis paniculata extract] inhibits the reaction [[Oxygen deficiency co-treated with Blood Glucose deficiency co-treated with Particulate Matter] results in decreased expression of PIRT mRNA] (PMID 33729688)
- [dan-shen root extract co-treated with Andrographis paniculata extract] inhibits the reaction [[Oxygen deficiency co-treated with Blood Glucose deficiency co-treated with Particulate Matter] results in decreased expression of PLK1 mRNA] (PMID 33729688)
- [dan-shen root extract co-treated with Andrographis paniculata extract] results in increased expression of PLK4 mRNA (PMID 33729688)
- [dan-shen root extract co-treated with Andrographis paniculata extract] inhibits the reaction [[Oxygen deficiency co-treated with Blood Glucose deficiency co-treated with Particulate Matter] results in decreased expression of PML mRNA] (PMID 33729688)
- [dan-shen root extract co-treated with Andrographis paniculata extract] results in increased expression of PRC1 mRNA (PMID 33729688)
- [dan-shen root extract co-treated with Andrographis paniculata extract] results in increased expression of PSCA mRNA (PMID 33729688)
- [dan-shen root extract co-treated with Andrographis paniculata extract] results in increased expression of PTTG1 mRNA (PMID 33729688)
- [dan-shen root extract co-treated with Andrographis paniculata extract] inhibits the reaction [[Oxygen deficiency co-treated with Blood Glucose deficiency co-treated with Particulate Matter] results in increased expression of PYCARD mRNA] (PMID 33729688)
- [dan-shen root extract co-treated with Andrographis paniculata extract] inhibits the reaction [[Oxygen deficiency co-treated with Blood Glucose deficiency co-treated with Particulate Matter] results in increased expression of PYCARD protein] (PMID 33729688)
- [dan-shen root extract co-treated with Andrographis paniculata extract] results in increased expression of RAB11FIP1 mRNA (PMID 33729688)
- [dan-shen root extract co-treated with Andrographis paniculata extract] results in increased expression of RAB6B mRNA (PMID 33729688)
- [dan-shen root extract co-treated with Andrographis paniculata extract] inhibits the reaction [[Oxygen deficiency co-treated with Blood Glucose deficiency co-treated with Particulate Matter] results in decreased expression of RACGAP1 mRNA] (PMID 33729688)
- [dan-shen root extract co-treated with Andrographis paniculata extract] results in increased expression of RAD51 mRNA (PMID 33729688)
- [dan-shen root extract co-treated with Andrographis paniculata extract] results in increased expression of RAD54L mRNA (PMID 33729688)
- [dan-shen root extract co-treated with Andrographis paniculata extract] inhibits the reaction [[Oxygen deficiency co-treated with Blood Glucose deficiency co-treated with Particulate Matter] results in decreased expression of RGD1309362 mRNA] (PMID 33729688)
- [dan-shen root extract co-treated with Andrographis paniculata extract] inhibits the reaction [[Oxygen deficiency co-treated with Blood Glucose deficiency co-treated with Particulate Matter] results in decreased expression of RIGI mRNA] (PMID 33729688)
- [dan-shen root extract co-treated with Andrographis paniculata extract] results in increased expression of RMI2 mRNA (PMID 33729688)
- [dan-shen root extract co-treated with Andrographis paniculata extract] inhibits the reaction [[Oxygen deficiency co-treated with Blood Glucose deficiency co-treated with Particulate Matter] results in decreased expression of RN7SL1 mRNA] (PMID 33729688)
- [dan-shen root extract co-treated with Andrographis paniculata extract] inhibits the reaction [[Oxygen deficiency co-treated with Blood Glucose deficiency co-treated with Particulate Matter] results in decreased expression of RNF213 mRNA] (PMID 33729688)
- [dan-shen root extract co-treated with Andrographis paniculata extract] results in increased expression of RRM2 mRNA (PMID 33729688)
- [dan-shen root extract co-treated with Andrographis paniculata extract] inhibits the reaction [[Oxygen deficiency co-treated with Blood Glucose deficiency co-treated with Particulate Matter] results in decreased expression of RSAD2 mRNA] (PMID 33729688)
- [dan-shen root extract co-treated with Andrographis paniculata extract] inhibits the reaction [[Oxygen deficiency co-treated with Blood Glucose deficiency co-treated with Particulate Matter] results in decreased expression of RT1-S3 mRNA] (PMID 33729688)
- [dan-shen root extract co-treated with Andrographis paniculata extract] inhibits the reaction [[Oxygen deficiency co-treated with Blood Glucose deficiency co-treated with Particulate Matter] results in decreased expression of RTP4 mRNA] (PMID 33729688)
- [dan-shen root extract co-treated with Andrographis paniculata extract] inhibits the reaction [[Oxygen deficiency co-treated with Blood Glucose deficiency co-treated with Particulate Matter] results in decreased expression of SAMD9 mRNA] (PMID 33729688)
- [dan-shen root extract co-treated with Andrographis paniculata extract] results in increased expression of SCAMP5 mRNA (PMID 33729688)
- [dan-shen root extract co-treated with Andrographis paniculata extract] results in increased expression of SERPINB8 mRNA (PMID 33729688)
- [dan-shen root extract co-treated with Andrographis paniculata extract] results in increased expression of SGO1 mRNA (PMID 33729688)
- [dan-shen root extract co-treated with Andrographis paniculata extract] results in increased expression of SGO2 mRNA (PMID 33729688)
- [dan-shen root extract co-treated with Andrographis paniculata extract] inhibits the reaction [[Oxygen deficiency co-treated with Blood Glucose deficiency co-treated with Particulate Matter] results in decreased expression of SHCBP1 mRNA] (PMID 33729688)
- [dan-shen root extract co-treated with Andrographis paniculata extract] results in increased expression of SHROOM1 mRNA (PMID 33729688)
- [dan-shen root extract co-treated with Andrographis paniculata extract] inhibits the reaction [[Oxygen deficiency co-treated with Blood Glucose deficiency co-treated with Particulate Matter] results in decreased expression of SIGLEC1 mRNA] (PMID 33729688)
- [dan-shen root extract co-treated with Andrographis paniculata extract] results in increased expression of SKA1 mRNA (PMID 33729688)
- [dan-shen root extract co-treated with Andrographis paniculata extract] inhibits the reaction [[Oxygen deficiency co-treated with Blood Glucose deficiency co-treated with Particulate Matter] results in decreased expression of SP110 mRNA] (PMID 33729688)
- [dan-shen root extract co-treated with Andrographis paniculata extract] results in increased expression of SPAG5 mRNA (PMID 33729688)
- [dan-shen root extract co-treated with Andrographis paniculata extract] results in increased expression of SPC24 mRNA (PMID 33729688)
- [dan-shen root extract co-treated with Andrographis paniculata extract] results in increased expression of SPC25 mRNA (PMID 33729688)
- [dan-shen root extract co-treated with Andrographis paniculata extract] results in increased expression of SPP1 mRNA (PMID 33729688)
- [dan-shen root extract co-treated with Andrographis paniculata extract] inhibits the reaction [[Oxygen deficiency co-treated with Blood Glucose deficiency co-treated with Particulate Matter] results in decreased expression of STAT1 mRNA] (PMID 33729688)
- [dan-shen root extract co-treated with Andrographis paniculata extract] inhibits the reaction [[Oxygen deficiency co-treated with Blood Glucose deficiency co-treated with Particulate Matter] results in decreased expression of STAT2 mRNA] (PMID 33729688)
- [dan-shen root extract co-treated with Andrographis paniculata extract] inhibits the reaction [[Oxygen deficiency co-treated with Blood Glucose deficiency co-treated with Particulate Matter] results in decreased expression of STK35 mRNA] (PMID 33729688)
- [dan-shen root extract co-treated with Andrographis paniculata extract] results in increased expression of STRA6L mRNA (PMID 33729688)
- [dan-shen root extract co-treated with Andrographis paniculata extract] inhibits the reaction [[Oxygen deficiency co-treated with Blood Glucose deficiency co-treated with Particulate Matter] results in decreased expression of TCEAL7 mRNA] (PMID 33729688)
- [dan-shen root extract co-treated with Andrographis paniculata extract] results in increased expression of TCF19 mRNA (PMID 33729688)
- [dan-shen root extract co-treated with Andrographis paniculata extract] results in increased expression of TK1 mRNA (PMID 33729688)
- [dan-shen root extract co-treated with Andrographis paniculata extract] inhibits the reaction [[Oxygen deficiency co-treated with Blood Glucose deficiency co-treated with Particulate Matter] results in decreased expression of TMPRSS2 mRNA] (PMID 33729688)
- [dan-shen root extract co-treated with Andrographis paniculata extract] results in decreased expression of and results in decreased secretion of TNF protein (PMID 33729688)
- [dan-shen root extract co-treated with Andrographis paniculata extract] inhibits the reaction [[Oxygen deficiency co-treated with Blood Glucose deficiency co-treated with Particulate Matter] results in decreased expression of TOP2A mRNA] (PMID 33729688)
- [dan-shen root extract co-treated with Andrographis paniculata extract] inhibits the reaction [[Oxygen deficiency co-treated with Blood Glucose deficiency co-treated with Particulate Matter] results in decreased expression of TPX2 mRNA] (PMID 33729688)
- [dan-shen root extract co-treated with Andrographis paniculata extract] results in increased expression of TRAIP mRNA (PMID 33729688)
- [dan-shen root extract co-treated with Andrographis paniculata extract] results in increased expression of TREM2 mRNA (PMID 33729688)
- [dan-shen root extract co-treated with Andrographis paniculata extract] inhibits the reaction [[Oxygen deficiency co-treated with Blood Glucose deficiency co-treated with Particulate Matter] results in decreased expression of TRIM21 mRNA] (PMID 33729688)
- [dan-shen root extract co-treated with Andrographis paniculata extract] results in increased expression of TRIP13 mRNA (PMID 33729688)
- [dan-shen root extract co-treated with Andrographis paniculata extract] inhibits the reaction [[Oxygen deficiency co-treated with Blood Glucose deficiency co-treated with Particulate Matter] results in decreased expression of TROAP mRNA] (PMID 33729688)
- [dan-shen root extract co-treated with Andrographis paniculata extract] results in increased expression of TTK mRNA (PMID 33729688)
- [dan-shen root extract co-treated with Andrographis paniculata extract] inhibits the reaction [[Oxygen deficiency co-treated with Blood Glucose deficiency co-treated with Particulate Matter] results in decreased expression of UBA7 mRNA] (PMID 33729688)
- [dan-shen root extract co-treated with Andrographis paniculata extract] inhibits the reaction [[Oxygen deficiency co-treated with Blood Glucose deficiency co-treated with Particulate Matter] results in decreased expression of UBD mRNA] (PMID 33729688)
- [dan-shen root extract co-treated with Andrographis paniculata extract] results in increased expression of UBE2C mRNA (PMID 33729688)
- [dan-shen root extract co-treated with Andrographis paniculata extract] inhibits the reaction [[Oxygen deficiency co-treated with Blood Glucose deficiency co-treated with Particulate Matter] results in decreased expression of UBE2L6 mRNA] (PMID 33729688)
- [dan-shen root extract co-treated with Andrographis paniculata extract] results in increased expression of UHRF1 mRNA (PMID 33729688)
- [dan-shen root extract co-treated with Andrographis paniculata extract] inhibits the reaction [[Oxygen deficiency co-treated with Blood Glucose deficiency co-treated with Particulate Matter] results in decreased expression of USP18 mRNA] (PMID 33729688)
- [dan-shen root extract co-treated with Andrographis paniculata extract] results in increased expression of WNT4 mRNA (PMID 33729688)
- [dan-shen root extract co-treated with Andrographis paniculata extract] inhibits the reaction [[Oxygen deficiency co-treated with Blood Glucose deficiency co-treated with Particulate Matter] results in decreased expression of XAF1 mRNA] (PMID 33729688)
- [dan-shen root extract co-treated with Andrographis paniculata extract] inhibits the reaction [[Oxygen deficiency co-treated with Blood Glucose deficiency co-treated with Particulate Matter] results in decreased expression of ZBP1 mRNA] (PMID 33729688)
- [dan-shen root extract co-treated with Andrographis paniculata extract] results in increased expression of ZFP951 mRNA (PMID 33729688)
- [dan-shen root extract co-treated with Andrographis paniculata extract] inhibits the reaction [[Oxygen deficiency co-treated with Blood Glucose deficiency co-treated with Particulate Matter] results in decreased expression of ZNFX1 mRNA] (PMID 33729688)

Effects on cell and tissue processes:
- dan-shen root extract inhibits the reaction [IGF2 protein mutant form affects positive regulation of apoptotic signaling pathway], in Myoblasts, Cardiac, Cell Line (PMID 23419388)
- dan-shen root extract inhibits the reaction [IGF2 protein mutant form affects positive regulation of insulin-like growth factor receptor signaling pathway], in Myoblasts, Cardiac, Cell Line (PMID 23419388)
- dan-shen root extract inhibits the reaction [IGF2 protein mutant form affects positive regulation of phosphoprotein phosphatase activity], in Myoblasts, Cardiac, Cell Line (PMID 23419388)
- dan-shen root extract inhibits the reaction [IGF2 protein mutant form affects regulation of intracellular estrogen receptor signaling pathway], in Myoblasts, Cardiac, Cell Line (PMID 23419388)
- dan-shen root extract inhibits the reaction [IGF2 protein mutant form affects regulation of mitochondrial membrane potential], in Myoblasts, Cardiac, Cell Line (PMID 23419388)
- Fulvestrant inhibits the reaction [dan-shen root extract inhibits the reaction [IGF2 protein mutant form affects regulation of mitochondrial membrane potential]], in Myoblasts, Cardiac, Cell Line (PMID 23419388)
- dan-shen root extract affects regulation of protein kinase B signaling, in Myoblasts, Cardiac, Cell Line (PMID 23419388)
- Fulvestrant inhibits the reaction [dan-shen root extract affects regulation of protein kinase B signaling], in Myoblasts, Cardiac, Cell Line (PMID 23419388)
- [dan-shen root extract co-treated with Andrographis paniculata extract] results in decreased response to ischemia, in Heart (PMID 33729688)
